Evolution of a biochemical model of steady‐state photosynthesis
Evolution of a biochemical model of steady‐state photosynthesis. Xinyou Yin, et al. Plant Cell Environ. 2021 Sep;44(9):2811-2837. PMC8453732, F2

The scheme for pathways of linear, cyclic and pseudocyclic electron transport (blue arrows) as driven by light energy allocated to Photosystem II (PSII) and Photosystem I (PSI), in the light reactions (with light‐blue background) of photosynthesis (redrawn with permission from Yin et al., ). Thick‐curved arrows show O2 evolved, protons (H+) pumped or NADPH produced per electron transferred. H+ are required for ATP synthesis, and produced ATP and NADPH (or reductant equivalents) are used for various metabolic processes specified underneath in black phrases. The cyclic electron transport, the pseudocyclic electron transport, and the Q cycle introduced in Extension 2 are shown in thin double‐lined arrows and their fluxes are all expressed in proportion to the total electron flux passing PSI (J 1) as f cycJ 1, f pseudoJ 1 and f QJ 1, respectively. The linear electron transport (LET) as the only pathway defined in the canonical model is shown in thick single‐lined arrows and expressed as (1 − f cyc − f pseudo)J 1. In the presence of the cyclic electron transport, the electron flux passing PSII (J 2) is smaller than that passing PSI: J 2 = (1 − f cyc)J 1, instead of J 2 = J 1 as implied in the canonical model. In the presence of pseudocyclic electron transport for supporting processes like nitrate reduction, CO2 uptake is not in a 1:1 ratio to O2 evolution, but is [1 − f pseudo/(1 − f cyc)] mol CO2 per mol O2 evolved (assuming no Mehler reaction), which is the basis for Equation () (see the text) [Colour figure can be viewed at wileyonlinelibrary.com]

Candidate Homo sapiens genes, from OCR of the figure and alias matching: DECR1, PSEN2, TFF1, TAS2R64P, MTPN, NBL1
